Succinate dehydrogenase inhibition leading to increased insulin resistance through reduction in circulating thyroxine
Adverse outcome pathway 457, AOP-Wiki. Short name: Succinate dehydrogenase inhibition leading to increased insulin resistance

Abstract:
Many environmental contaminants are known or suspected to generate adverse effects through multiple mechanisms, within multiple cell types, and potentially acting across multiple biological systems, thus rendering elucidation of cause and effect highly challenging. The purpose of creating this AOP is to collate evidence for a plausible pathway by which inhibition of a mitochondrial enzyme, succinate dehydrogenase, could, via disruption of the hypothalamus-pituitary-thydroid axis, contribute to the development of a clinically significant metabolic disruption, namely an increase in insulin resistance (IR).
Key to identifying a metabolic effect mediated by thyroid disruption from a direct xenobiotic impact on metabolism is the existence of evidence that qualitatively or quantitatively differentiates between potential impacts via the two routes. Clinical data support the hypothesis that exposure to DEHP - as determined by renal excretion of its major metabolites - has components of both thyroid-mediated (via reduction in circulating free thyroxine concentration) and direct impacts on increase in IR. In vitro data support the hypotheses that (i) inhibition of succinate dehydrogenase can lead to oxidative stress, and (ii) increasing oxidative stress in the thyroid follicular cells can lead to reduction in thyroid hormone secretion. Thus, a plausible link can be established between thyroidal succinate dehydrogenase inhibition and increase in IR.
It must be borne in mind that additional molecular initiating events (MIEs) and alternative pathways to increase in IR are plausible for many xenobiotics.

Events in order:
1. Molecular initiating event: Succinate dehydrogenase, inhibited [molecular level]
2. Key event: Superoxide generation, increased [cellular level]
3. Key event: Increase, Oxidative Stress [molecular level]
4. Key event: Thyroid hormone synthesis, Decreased [cellular level]
5. Key event: Thyroxine (T4) in serum, Decreased [tissue level]
6. Adverse outcome: Increase, Insulin resistance [organ level]

Causal links:
- Succinate dehydrogenase, inhibited leads to Superoxide generation, increased (adjacent, evidence high, quantitative understanding low)
- Superoxide generation, increased leads to Increase, Oxidative Stress (adjacent, evidence high, quantitative understanding low)
- Increase, Oxidative Stress leads to Thyroid hormone synthesis, Decreased (adjacent, evidence moderate, quantitative understanding low)
- Thyroid hormone synthesis, Decreased leads to Thyroxine (T4) in serum, Decreased (adjacent, evidence high)
- Thyroxine (T4) in serum, Decreased leads to Increase, Insulin resistance (adjacent, evidence moderate, quantitative understanding moderate)

Prototypical stressors: Di(2-ethylhexyl) phthalate (CAS 117-81-7); Mono(2-ethylhexyl) phthalate

Taxa (evidence): human (moderate)
Life stages: Adult (moderate)
Sex: Mixed (moderate)

Background:
This AOP was created in order to collate information, and attempt to drive understanding, around several key issues concerning xenobiotic driven disruption of energy metabolism, and the subsequent development of related pathologies. Specifically, the focus is on the nature and extent of the component of this disruption that can potentially be mediated via alteration of thyroid gland function, and consequent changes in circulating thyroid hormone concentrations (Huang et al, 2021).
Amongst classes of xenobiotics, fragmentary evidence indicates that this is one possible route - amongst many - by which toxicity of phthalate esters could manifest itself. This evidence includes the observations that :
- Phthalate esters can increase reactive oxygen species (ROS) concentrations in multiple in vitro systems and in vivo (see, for example, Mondal and Bandypoadhayay, 2023).
- Phthalate esters can decrease concentrations of thyroid hormones in vivo (Kim et al, 2019).
- Phthalate ester exposure has been correlated to pathologies of energy metabolism, such as insulin resistance (Shoshtari-Yeganeh et al, 2019; Gao et al, 2021).
- Decrease in circulating thyroid hormones has been linked to the development of insulin resistance (Brenta, 2011).
Given the role of thyroid hormones in regulating energy metabolism, including glucose and lipids, the possibility exists for phthalate-induced disruptions in energy metabolism and contribution to subsequent pathologies to be mediated at least, in part, through their impacts on thyroid function.
This AOP was developed as part of the ScreenED project, which has received funding from the European Union’s Horizon 2020 research and innovation programme under grant agreement No 825745.

Development strategy:
Identification of molecular initiating event
A significant body of data indicates that:
- Many xenobiotics generate ROS in vitro and/or in vivo (e.g. Amjad et al, 2020; Mondal and Bandypoadhayay, 2023; Unsal et al, 2020; Wang et al, 2023; Yang et al, 2020).
- ROS generation resulting in oxidative stress can be a contributing factor - potentially the most important factor for some xenobiotics - in the induction of toxic, pathological outcomes (e.g. Amjad et al, 2020; Mondal and Bandypoadhayay, 2023; Unsal et al, 2020; Wang et al, 2023; Yang et al, 2020).
- Multiple mechanisms of excess ROS generation are known, including mechanisms specific to particular cell types, and mechanisms specific to particular xenobiotics or xenobiotic classes (see ArulJothi et al, 2023, for review)
- The main source of ROS generation under normal physiological conditions in most cell types is the electron transport chain of the mitochondria (Murphy, 2009).
Consequently, of the multiple potential routes of ROS generation, a mechanism involving increased mitochondrial generation is a strong candidate for a potential MIA.
Identification of adverse outcome
Xenobiotic-induced metabolic disfunction can manifest itself in multiple biochemical and physiolological outcomes. These can be of clinical significance in themselves, of significance when taken in conjunction with other measures, and/or indicators of potential progression to further endpoints that may be of clinical significance. Insulin resistance (IR), a measure of the extent to which cells do not respond normally to insulin, is a component of metabolic syndrome, which, in turn, predisposes to type 2 diabetes and cardiovascular disease. Given this central position in the development of metabolic pathologies, and that it can be determined by simple blood measurements, it represents a quantifiable endpoint of clinical relevance, suitable for identification as a significant adverse outcome in and of itself.

Regulatory relevance (Increase, Insulin resistance):
There are currently no examples of IR being used in a regulatory role.

Overall assessment:
The first iteration of the AOP has been developed in order to outline a plausible route by which stressors that induce oxidative stress could contribute to the global burden of metabolic pathologies acting, specifically, via reduction in thyroid hormone synthesis, and corresponding reduction in circulating thyroxine levels. It was also considered important to identify a particular mechanism that can induce oxidative stress. For phthalate esters, particularly DEHP, there is documented evidence for the chain of events leading from succinate dehydrogenase inhibition, through an increase in thyroid gland oxidative stress and reduction in circulating thyroxine levels, to an increase in insulin resistance (Huang et al, 2021).

Domain of applicability:
In vivo evidence for this AOP supports its applicability to adult humans (Huang et al, 2021).

Essentiality of the key events:
Essentiality of Key Events
Key Event | Defining question | High (strong) | Moderate | Low (weak)
| Are downstream KEs and/or the AO prevented if an upstream KE is blocked? | Direct evidence from specifically designed experimental studies illustrating essentiality for at least one of the important KEs | Indirect evidence that sufficient modification of an expected modulating factor attenuates or augments a KE | No or contradictory experimental evidence of the essentiality of any of the KEs
KE 2118 (MIE): Succinate dehydrogenase, inhibited | | | | No direct evidence identified
KE 2120: Superoxide generation, increased | | | | No direct evidence identified
KE 1392: Oxidative Stress | | | |
KE 277: Thyroid hormone synthesis, Decreased | | | Pharmacological inhibition of thyroid synthesis has been observed to lead to increase in insulin resistance in animals. |
KE 281: Thyroxine (T4) in serum, Decreased | | | Reduction in T4 concentration contributing to an increase in insulin resistance in humans has been inferred using mediation analysis (Huang et al, 2021). |

Weight of evidence:
Plausibility of Key Event Relationships
Key Event Relationship | Defining question | High (strong) | Moderate | Low (weak)
| Is there a mechanistic (i.e., structural or functional) relationship between KEup and KEdown consistent with established biological knowledge? | Extensive understanding based on extensive previous documentation and broad acceptance -Established mechanistic basis | The KER is plausible based on analogy to accepted biological relationships but scientific understanding is not completely established. | There is empirical support for a statistical association between KEs (See 3.), but the structural or functional relationship between them is not understood.
SDH, inhibited leads to superoxide generation, increased | | Inhibition of mitochondrial succinate dehydrogenase has been demonstrated to lead to an increase in mitochondrial superoxide generation in in vitro studies | |
Superoxide generation, increased leads to Increase, Oxidative Stress | | Activation of superoxide generation, and superoxide dismutase overexpression have been shown to lead, respectively, to increase and decrease of markers of oxidative stress within cells. | |
Increase, Oxidative Stress leads to TH synthesis, Decreased | | | Increased oxidative stress leads to adverse biochemical and histological outcomes in thyroid cells in vitro and in vivo, including reduced follicular colloidal amounts |
TH synthesis, Decreased leads to T4 in serum, Decreased | | Inhibition of T4 synthesis in vivo is expected to lead to reduction in circulating T4 concentration, though mediated by the counterbalancing effect of negative feedback in the | |
T4 in serum, Decreased leads to Insulin resistance, increased | | Decreased T4 serum concentration has been demonstrated to result in increase in insulin resistance in rodent studies and in humans | |

Known modulating factors:
Modulating Factor (MF) | Influence or Outcome | KER(s) involved
| |

Quantitative considerations:
Quantitative understanding of the AOP is currently low.

References:
Amjad, S. et al (2020), "Role of antioxidants in alleviating bisphenol A toxicity", Biomolecules, Vol 10, 1105.
ArulJothi, K.N. et al (2023), "Implications of reactive oxygen species in lung cancer and exploiting it for therapeutic interventions", Medical Oncology, Vol 40, 43.
Brenta, G. (2011), "Why can insulin resistance be a natural consequence of thyroid dysfunction?", Journal of Thyroid Research, 152850.
Gao, H. et al (2021), "Association between phthalate exposure and insulin resistance: a systemic review and meta-analysis update", Environmental Science and Pollution Research International", Vol 28, pp 55967-55980.
Huang, H-B et al (2021), "Mediation effects of thyroid function in the associations between phthalate exposure and glucose metabolism in adults", Environmental Pollution Vol 278, 116799.
Kim, M.J. et al (2019), "Association between Diethylhexyl phthalate exposure and thyroid function: a meta-analysis", Thyroid, Vol 29, pp 183-192, with correction in Vol 29, 752.
Mondal, S. and Bandyopadhyay, A. (2023), "From oxidative imbalance to compromised standard sperm parameters: toxicological aspects of phthalate esters on spermatozoa", Environmental Toxicology and Pharmacology, Vol 98, 104085.
Murphy, M.P. (2009), "How mitochondria produce reactive oxygen species", Biochemical Journal, Vol 417, pp 1-13.
Shoshtari-Yeganeh, B, et al (2019) "Systematic review and meta-analysis on the association between phthalates exposure and insulin resistance", Environmental Science and Pollution Research International", Vol 26, pp 9435-9442.
Unsal, V. et al (2020), "Toxicity of carbon tetrachloride, free radicals and role of antioxidants", Research in Environmental Health, Vol 36, pp279-295.
Wang, Q.-Y. et al (2023), "2,3',4,4',5-Pentachlorophenol induces mitochondria-dependent apoptosis mediated by AhR/Cyp1a1 in mouse germ cells", Journal of Hazard Materials, Vol 445, 130457.
Yang, C. et al (2020), "Mediation of oxidative stress toxicity induced by pyrethroid pesticides in fish", Comp Biochem Physiol C Toxicol Pharmacol., Vol 234, 108758.